Organisms with evidence: Pseudomonas savastanoi, Agrobacterium tumefaciens, Arabidopsis thaliana
Source: MetaCyc

Reactions in order:
1. oxygen + L-tryptophan => (indol-3-yl)acetamide + H2O + CO2 (EC 1.13.12.3)
   enzyme: tryptophan 2-monooxygenase [Pseudomonas savastanoi], encoded by iaaM (P06617); cofactors: FAD; inhibited by Hg2+, (indol-3-yl)acetate, (indol-3-yl)acetamide, iodoacetamide, hydroxylamine
   enzyme: tryptophan 2'-monooxygenase [Agrobacterium tumefaciens], encoded by tms1 (P0A3V3)
2. (indol-3-yl)acetamide + H2O => (indol-3-yl)acetate + ammonium (EC 3.5.1.4)
   enzyme: indoleacetamide hydrolase [Pseudomonas savastanoi], encoded by iaaH (P06618)
   enzyme: indole-3-acetamide amidohydrolase [Arabidopsis thaliana], encoded by AMI1 (At1g08980); located in cytoplasm
   enzyme: indole-3-acetamide amidase, gene not recorded (protein amidase subunit)
   enzyme: indoleacetamide hydrolase [Agrobacterium tumefaciens], encoded by tms2 (P0A2X0)
   enzyme: indoleacetamide hydrolase, encoded by amiE

Genes (6): iaaM, tms1, iaaH, AMI1, tms2, amiE

Pathway name: indole-3-acetate biosynthesis III (bacteria)

Identifier: PWY-3161
Synonyms: IAA biosynthesis III (bacteria); indole-3-acetic acid biosynthesis II (bacteria)
Pathway class: Auxin Biosynthesis
Expected taxonomic range: Pseudomonadota
Key reactions: tryptophan 2'-monooxygenase
